MNXR201723: reaction in the MetaNetX namespace

Reaction: urate [side 1] + 2-oxoglutarate [side 2] = urate [side 2] + 2-oxoglutarate [side 1]
Mass and charge balanced. Transport between compartments.

The same reaction in each source database:
- Rhea 72403: urate(in) + 2-oxoglutarate(out) = urate(out) + 2-oxoglutarate(in)
